Reaction: NADH + acetyl-CoA + FADH2 + (9Z)-hexadecenoyl-CoA + 3 H(+) = FAD + CoA + (11Z)-octadecenoyl-CoA + NAD(+) + H2O
Mass and charge balanced.
Compounds:
- NADH (MNXM10; chebi:57945), C21H27N7O14P2, charge -2, SMILES NC(=O)C1=CN([C@@H]2O[C@H](COP(=O)([O-])OP(=O)([O-])OC[C@H]3O[C@@H](N4C=NC5=C4N=CN=C5N)[C@H](O)[C@@H]3O)[C@@H](O)[C@H]2O)C=CC1
- acetyl-CoA (MNXM1104266; chebi:57288), C23H34N7O17P3S, charge -4, SMILES CC(=O)SCCNC(=O)CCNC(=O)[C@H](O)C(C)(C)COP(=O)([O-])OP(=O)([O-])OC[C@H]1O[C@@H](N2C=NC3=C2N=CN=C3N)[C@H](O)[C@@H]1OP(=O)([O-])[O-]
- FADH2 (MNXM1105762; chebi:58307), C27H33N9O15P2, charge -2, SMILES CC1=CC2=C(C=C1C)N(C[C@H](O)[C@H](O)[C@H](O)COP(=O)([O-])OP(=O)([O-])OC[C@H]1O[C@@H](N3C=NC4=C3N=CN=C4N)[C@H](O)[C@@H]1O)C1=C(N2)C(=O)NC(=O)N1
- (9Z)-hexadecenoyl-CoA (MNXM1364251; chebi:61540), C37H60N7O17P3S, charge -4, SMILES CCCCCC/C=C\CCCCCCCC(=O)SCCNC(=O)CCNC(=O)[C@H](O)C(C)(C)COP(=O)([O-])OP(=O)([O-])OC[C@H]1O[C@@H](N2C=NC3=C2N=CN=C3N)[C@H](O)[C@@H]1OP(=O)([O-])[O-]
- H(+) (MNXM1; mnx:PROTON), H, charge 1, SMILES [H+]
- FAD (MNXM1364149; chebi:57692), C27H33N9O15P2, charge 0, SMILES CC1=CC2=C(C=C1C)N(C[C@H](O)[C@H](O)[C@H](O)COP(=O)(O)OP(=O)(O)OC[C@H]1O[C@@H](N3C=NC4=C3N=CN=C4N)[C@H](O)[C@@H]1O)C1=NC(=O)NC(=O)C1=N2
- CoA (MNXM727276; chebi:57287), C21H32N7O16P3S, charge -4, SMILES CC(C)(COP(=O)([O-])OP(=O)([O-])OC[C@H]1O[C@@H](N2C=NC3=C2N=CN=C3N)[C@H](O)[C@@H]1OP(=O)([O-])[O-])[C@@H](O)C(=O)NCCC(=O)NCCS
- (11Z)-octadecenoyl-CoA (MNXM728520; chebi:75121), C39H64N7O17P3S, charge -4, SMILES CCCCCC/C=C\CCCCCCCCCC(=O)SCCNC(=O)CCNC(=O)[C@H](O)C(C)(C)COP(=O)([O-])OP(=O)([O-])OC[C@H]1O[C@@H](N2C=NC3=C2N=CN=C3N)[C@H](O)[C@@H]1OP(=O)([O-])[O-]
- NAD(+) (MNXM8; chebi:57540), C21H26N7O14P2, charge -1, SMILES NC(=O)C1=CC=C[N+]([C@@H]2O[C@H](COP(=O)([O-])OP(=O)([O-])OC[C@H]3O[C@@H](N4C=NC5=C4N=CN=C5N)[C@H](O)[C@@H]3O)[C@@H](O)[C@H]2O)=C1
- H2O (WATER; mnx:WATER), H2O, charge 0, SMILES [H]O[H]

The same reaction in each source database:
- BiGG: Acetyl-CoA + Flavin adenine dinucleotide reduced + H+ + Nicotinamide adenine dinucleotide - reduced + Hexadecenoyl-CoA (n-C16:1CoA) = Coenzyme A + Flavin adenine dinucleotide oxidized + H2O H2O + Nicotinamide adenine dinucleotide + 11-Octadecenoyl Coenzyme A
- VMH: Water + Nicotinamide adenine dinucleotide + Coenzyme A + Flavin adenine dinucleotide oxidized + 11-octadecenoylcoa => h + Nicotinamide adenine dinucleotide - reduced + Acetyl-CoA + Flavin adenine dinucleotide reduced + Hexadecenoyl-CoA (n-C16:1CoA)

Names: Fatty Acid Beta Oxidation (C18:1->C16:1), Mitochondrial

Source identifiers: BiGG FAOXC181C161m, VMH FAOXC181C161m
MetaNetX MNXR157367
